Reaction catalysed:
- (2E,6E)-farnesyl diphosphate = (+)-delta-selinene + diphosphate
Rhea reactions: (2E,6E)-farnesyl diphosphate = (+)-delta-selinene + diphosphate (RHEA:30423)
Cofactors recorded on its proteins: Mg(2+) (2), Mn(2+) (1), K(+) (1)
Pathways recorded on its proteins:
- Terpene metabolism; oleoresin biosynthesis (2)
- Secondary metabolite biosynthesis; terpenoid biosynthesis (1)

Swiss-Prot proteins (2 in 2 organisms):
- Abies grandis (Grand fir) (Pinus grandis): ag4 (O64404)
- Picea sitchensis (Sitka spruce) (Pinus sitchensis): TPS-Sell (Q20HU6)

This is EC 4.2.3.76, (+)-delta-selinene synthase.
Class: Lyases (EC 4.-.-.-) > Carbon-oxygen lyases (EC 4.2.-.-) > Acting on phosphates (EC 4.2.3.-)
Comments:
- Initial cyclization gives germacrene C in an enzyme bound form which is not released to the medium.
- Formerly EC 4.2.3.n2.
